Category: iCAM
Organism: Homo sapiens
Source: Zhong2015, type

Members (277):
- ADGRB1, ADGRE1, ADGRE2, ADGRF5, ADGRG1, ADGRL1, AFDN, ALCAM, AMIGO1, AMIGO2, AMIGO3, ASTN1, ASTN2, BCAM, BOC, CADM1, CADM2, CADM3, CADM4, CD151, CD200, CD48, CD8A, CDH1, CDH10, CDH11, CDH12, CDH13, CDH15, CDH16, CDH17, CDH18, CDH19, CDH2, CDH20, CDH22, CDH23, CDH24, CDH26, CDH3, CDH4, CDH5, CDH6, CDH7, CDH8, CDH9, CDHR1, CDHR2, CDHR3, CDHR4
- CDHR5, CEACAM1, CELSR1, CELSR2, CELSR3, CERCAM, CHL1, CLSTN1, CLSTN2, CLSTN3, CNTN1, CNTN2, CNTN3, CNTN4, CNTN5, CNTN6, CNTNAP1, CNTNAP2, CNTNAP3, CNTNAP3B, CNTNAP4, CNTNAP5, CTNNA1, CTNNA2, CTNNA3, CTNNAL1, CTNNB1, CTNND1, CTNND2, DAB1, DCC, DCHS1, DCHS2, DDR1, DSCAM, DSCAML1, EDIL3, EFNA1, EFNA5, EFNB1, EFNB2, ELFN1, EPCAM, EPHA1, EPHA10, EPHA2, EPHA3, EPHA4, EPHA5, EPHA6
- EPHA7, EPHA8, EPHB1, EPHB2, EPHB3, EPHB4, EPHB6, FAT1, FAT2, FAT3, FAT4, FEZ1, FLRT1, FLRT2, FLRT3, GAS6, HEPACAM, ICAM1, ICAM2, ICAM3, ICAM4, ICAM5, ICOS, IGSF11, IGSF5, IGSF9, IGSF9B, IL1RAP, IL1RAPL1, JAML, KIR2DL1, KIR2DL3, KIR2DL4, KIR2DL5A, KIR2DL5B, KIR2DS1, KIR2DS2, KIR2DS3, KIR2DS4, KIR2DS5, KIR3DL1, KIRREL2, L1CAM, LRFN1, LRFN2, LRFN3, LRFN4, LRFN5, LRRN1, LRRN2
- LRRN3, LRRN4, LRRN4CL, LSAMP, MADCAM1, MAEA, MCAM, MEGF10, MEGF11, MIA3, MPL, NCAM1, NCAM2, NEO1, NFASC, NINJ1, NINJ2, NLGN1, NLGN2, NLGN3, NLGN4X, NLGN4Y, NOTCH1, NPHS1, NPTN, NRCAM, NRG1, NRP1, NRP2, NRXN1, NRXN2, NRXN3, NTM, OPCML, PCDH1, PCDH10, PCDH11X, PCDH11Y, PCDH12, PCDH15, PCDH17, PCDH18, PCDH19, PCDH20, PCDH7, PCDH8, PCDH9, PCDHA1, PCDHA10, PCDHA11
- PCDHA12, PCDHA13, PCDHA2, PCDHA3, PCDHA4, PCDHA5, PCDHA6, PCDHA7, PCDHA8, PCDHA9, PCDHAC1, PCDHAC2, PCDHB1, PCDHB10, PCDHB11, PCDHB12, PCDHB13, PCDHB14, PCDHB15, PCDHB16, PCDHB18P, PCDHB2, PCDHB3, PCDHB4, PCDHB5, PCDHB6, PCDHB7, PCDHB8, PCDHB9, PCDHGA1, PCDHGA10, PCDHGA11, PCDHGA12, PCDHGA2, PCDHGA3, PCDHGA4, PCDHGA5, PCDHGA6, PCDHGA7, PCDHGA8, PCDHGA9, PCDHGB1, PCDHGB2, PCDHGB3, PCDHGB4, PCDHGB5, PCDHGB6, PCDHGB7, PCDHGC3, PCDHGC4
- PCDHGC5, PODXL2, POSTN, PRPH2, PRTG, PTPRB, PTPRC, PTPRD, PTPRF, PTPRG, PTPRH, PTPRJ, PTPRK, PTPRM, PTPRO, PTPRQ, PTPRS, PTPRT, PTPRU, PTPRZ1, SDC1, SDC2, SDC3, SDC4, SDK1, SDK2, SSPN